MNXR103301: PSSA2 hs 18 1 18 1

Reaction: Phosphatidylethanolamine (homo sapiens, C18:1, C18:1) (MNXM147591) + L-serine (MNXM737787) = Ps hs 18 1 18 1 (MNXM148486) + ethanolamine (MNXM218)
Not balanced or not checked.
Compounds:
- Phosphatidylethanolamine (homo sapiens, C18:1, C18:1) (MNXM147591; biggM:pe_hs_18_1_18_1)
- L-serine (MNXM737787; chebi:33384), C3H7NO3, charge 0, SMILES [NH3+][C@@H](CO)C(=O)[O-]
- Ps hs 18 1 18 1 (MNXM148486; biggM:ps_hs_18_1_18_1)
- ethanolamine (MNXM218; chebi:57603), C2H8NO, charge 1, SMILES [NH3+]CCO

The same reaction in each source database:
- BiGG PSSA2_hs_18_1_18_1 (PSSA2 hs 18 1 18 1): Ethanolamine + Ps hs 18 1 18 1[c] = L-Serine + Phosphatidylethanolamine (homo sapiens, C18:1, C18:1)
